TCA cycle in senescence
Homo sapiens pathway, WikiPathways WP5050
Classified as: cellular senescence pathway; citric acid cycle pathway; classic metabolic pathway

Pyruvate dehydrogenase (PDH) is a central enzyme in relation to the TCA cycle, as it converts pyruvate into acetyl-CoA. Its activity favours TCA cycle activity. PDH is downregulated by PDH kinase (PDK) and upregulated by PDH phosphatase (PDP). PDK and PDP are respectively down and upregulated in OIS, in particular in the case of the oncogene BRAFV600E (James et al., 2015; Wiley & Campisi, 2016). Due to these regulatory mechanisms, PDH is a crucial mediator of OIS for TCA activity.

Malic enzyme (ME) is another crucial enzyme in the TCA cycle. There appears to be a reciprocal regulation between p53 and ME, mediated through AMPK activation. Downregulation of ME leads to p53-mediated induction of senescence, while upregulation can suppress it (Jiang et al., 2013; Wiley & Campisi, 2016). Because ME uses NAD+/NADP+ and produces NADH/NADPH, downregulation of the enzyme also affects NADPH-dependent mechanisms, including antioxidant defenses. This in turn can cause accumulation of reactive oxygen species (ROS), which activate p53 through AMPK and cause senescence (Wiley & Campisi, 2016).

In OIS, accumulation of TCA intermediates has been observed, including alpha-ketoglutarate, citrate and malate (Kaplon et al., 2013). Further research showed that increased alpha-ketoglutarate has an effect on transcriptional regulation (Salama et al., 2014).

Lipids are also part of the input of the TCA cycle, and fatty acid oxidation has been observed to increase in OIS (Sabbatinelli et al., 2019).

Malate dehydrogenase (MDH1) also plays an important role in the TCA cycle and is part of the malate-aspartate shuttle. Lower levels of the enzyme were observed in DNA-damage induced and proliferative exhaustion-induced senescent cells. Downregulation of MDH1 also affects the NAD+/NADH ratio, known to be related to senescence. Other enzymes of the malate-aspartate shuttle also affect this ratio, such as the aspartate aminotransferase (GOT1). Factors influencing NAD metabolism in senescence have been addressed in more details in https://www.wikipathways.org/index.php/Pathway:WP5046

How the pathway is wired (the order is not curated; it follows the arrows of the diagram):
1. BRAF stimulates [Oncogene induced senescence]
2. [Oncogene induced senescence] stimulates PDP2 (PMID 29608137, 23791173)
3. [Oncogene induced senescence] -| PDK1 (PMID 29608137, 23791173)
4. [Oncogene induced senescence] stimulates [Fatty acid oxidation]
5. PDP2 stimulates PDH (PDHA1)
6. PDK1 -| PDH (PDHA1)
7. [Fatty acid oxidation] stimulates [TCA cycle]
8. [TCA cycle] stimulates alpha-ketoglutarate (Accumulation of alpha-ketoglutarate has been observed in OIS, as well as other TCA intermediates.)
9. alpha-ketoglutarate stimulates Transcriptional regulation (Alpha-ketoglutarate has been shown to affect transcriptional regulation in OIS.; PMID 24449267)
10. Glucose => Pyruvate (dashed line)
11. Pyruvate => Acetyl-CoA + NADH (catalysed by PDH (PDHA1))
12. Acetyl-CoA stimulates [TCA cycle]
13. Fumarate => Malate (catalysed by FH)
14. Malate => Pyruvate + (NADH, NADPH) (catalysed by (ME2, ME1))
15. Malate => Oxaloacetate (catalysed by MDH1)
16. Lipids stimulates [Fatty acid oxidation]
17. MDH1 stimulates NAD+/NADH ratio (MDH1 depletion appears to lower NAD+/NADH ratio and induce senescence in fibroblasts (Wiley and Campisi, 2016); PMID 27304503)
18. NAD+/NADH ratio -| AMPK
19. AMPK stimulates TP53 (PMID 23334421)
20. TP53 stimulates [Oncogene induced senescence]
21. TP53 -| (ME2, ME1) (PMID 23334421)
22. (ME2, ME1) -| AMPK (PMID 23334421)
23. NADPH stimulates Glucose consumption; Lipid synthesis; Glutaminolysis ([Antioxidant defenses])
24. AOA -| GOT1 (PMID 27304503)
25. GOT1 stimulates NAD+/NADH ratio (Inhibition of GOT1 also lowers the ratio and induces senescence (Wiley and Campisi, 2016); PMID 27304503)
26. [Antioxidant defenses] -| ROS
27. ROS stimulates AMPK

Members (10): FH, BRAF, TP53, MDH1, PDHA1, ME2, GOT1, PDP2, PDK1, ME1

Compounds: ROS, AOA, NADH, alpha-ketoglutarate, Acetyl-CoA, Oxaloacetate, NADP+, Glucose, Pyruvate, Lipids, Fumarate, Malate, NAD+, NADPH

Linked pathways: Antioxidant defenses; Oncogene induced senescence; Fatty acid oxidation; TCA cycle; Glycolysis
Notes on components:
- NADPH: Mitochondrial NADPH
References:
- Olenchock BA et al. (2013) Pyruvate as a pivot point for oncogene-induced senescence. Cell. PMID 23791173
- Jiang P et al. (2013) Reciprocal regulation of p53 and malic enzymes modulates metabolism and senescence. Nature. PMID 23334421
- Wiley CD et al. (2016) From Ancient Pathways to Aging Cells-Connecting Metabolism and Cellular Senescence. Cell Metab. PMID 27304503
- Herranz N et al. (2018) Mechanisms and functions of cellular senescence. J Clin Invest. PMID 29608137
- Salama R et al. (2014) Cellular senescence and its effector programs. Genes Dev. PMID 24449267
- Kaplon J et al. (2013) A key role for mitochondrial gatekeeper pyruvate dehydrogenase in oncogene-induced senescence. Nature. PMID 23685455